Reaction: UDP (MNXM1102128) + beta-D-ManNAcA-(1->4)-alpha-D-GlcNAc-di-trans,octa-cis-undecaprenyl diphosphate (MNXM1371449) + H(+) (MNXM1) = UDP-N-acetyl-alpha-D-mannosaminouronate (MNXM1105744) + N-acetyl-alpha-D-glucosaminyl-di-trans,octa-cis-undecaprenyl diphosphate (MNXM1363754)
Mass and charge balanced.

The same reaction in each source database:
- Rhea: UDP-N-acetyl-alpha-D-mannosaminouronate + N-acetyl-alpha-D-glucosaminyl-di-trans,octa-cis-undecaprenyl diphosphate = beta-D-ManNAcA-(1->4)-alpha-D-GlcNAc-di-trans,octa-cis-undecaprenyl diphosphate + UDP + H(+)
- ModelSEED: Undecaprenyl diphospho N-acetyl-glucosamine + UDP-N-acetyl-D-mannosaminouronate = UDP + N-Acetyl-beta-D-mannosaminuronosyl-(1->4)-N-acetyl-alpha-D-glucosaminyl-diphospho-ditrans,octacis-undecaprenol

Names: UDP-N-acetyl-alpha-D-mannosaminouronate:lipid I N-acetyl-alpha-D-mannosaminouronosyltransferase; lipopolysaccharide N-acetylmannosaminouronosyltransferase
EC numbers: 2.4.1.180 (lipopolysaccharide N-acetylmannosaminouronosyltransferase)
Source identifiers: Rhea 28366, ModelSEED rxn39465
MetaNetX MNXR198275
